Text mining of the figure suggests these Homo sapiens genes: ADCY1, ADCY2, ADCY3, GPBAR1, ADCY4, ADCY10, ADCY8, ADCY9, ADCY5, ADCY7, ADCY6

Caption: Simplified overview of the TGR5-signaling pathway leading to downstream signaling via cAMP induction.
Paper: The bile acid membrane receptor TGR5 as an emerging target in metabolism and inflammation. Thijs W.H. Pols, et al. J Hepatol. ;54(6):1263-1272. PMC3650458, Figure 3
Pathway figure: Simplified overview of the TGR5-signaling pathway leading to downstream signaling via cAMP induction
